Methsuximide Drug Metabolism Action Pathway (PW145634)

Organism: Homo sapiens
Category: Drug Action

Compounds and other labels in the diagram
Methsuximide